PKN1
Organism: Homo sapiens
Modification: phosphorylation
Protein name: Serine/threonine-protein kinase N1

Substrates and sites (the sources may list a subunit or partner of the modifying enzyme):
1. ARHGEF2: Ser886 [SIGNOR; PMID 14970201]
2. CDC25C: Ser216 [HPRD, KEA, PhosphoSite, RLIMS-P, SIGNOR, Sparser, phosphoELM; PMID 10557092, 11333986, 11551930, 20068231, 9278512, 9543386, 10681541, 10744722, 12941695, 15150265, 15629715, 15791647, 9278511, 9836640]
3. CLIP1: Ser312 [HPRD, PhosphoSite]
4. EGFR: Thr678 [HPRD, PhosphoSite, SIGNOR, phosphoELM; PMID 21749319]
5. FOXO1: Ser256 [SIGNOR; PMID 12560069]
6. H3C3: Thr12 [PhosphoSite]
7. HDAC5: Thr292 [PhosphoSite]; Thr293 [PhosphoSite]
8. HDAC9: Ser253 [PhosphoSite]; Ser256 [PhosphoSite]
9. MAPT: Thr147 [HPRD, KEA; PMID 11181841, 12226093, 12387894, 12435421, 19413330, 19562805, 9199504, 9546672, 9565682, 9771888, 9832145]; Ser156 [HPRD, KEA; PMID 11104762, 12387894, 12435421, 9546672, 9832145, 9614189]; Ser200 [HPRD, KEA; PMID 11104762, 12714590]; Thr205 [KEA; PMID 11181841, 12226093, 12387894, 12435421, 9199504, 9546672, 9565682, 9771888, 9832145]; Ser214 [HPRD, KEA, PhosphoSite; PMID 11104762, 12387894, 12435421, 9546672, 9832145, 9614189]; Ser231 [HPRD, KEA; PMID 11104762, 9199504]; Ser232 [HPRD; PMID 11104762, 9199504]; Ser258 [HPRD, KEA, PhosphoSite; PMID 11104762, 12714590]; Ser262 [HPRD, KEA; PMID 11104762, 9199504]; Ser263 [HPRD, KEA; PMID 11104762, 8999860]; Ser294 [HPRD, KEA; PMID 11104762, 8999860]; Ser320 [HPRD, KEA, PhosphoSite; PMID 11104762, 9199504]; Ser352 [HPRD, KEA, PhosphoSite; PMID 11104762, 8999860]; Thr522 [HPRD, KEA; PMID 11181841, 12226093, 12387894, 12435421, 9199504, 9546672, 9565682, 9771888, 9832145, 19413330, 19562805]; Ser531 [HPRD, KEA; PMID 11104762, 12387894, 12435421, 9546672, 9832145, 9614189]; Thr540 [HPRD, PhosphoSite, phosphoELM]; Ser549 [HPRD, PhosphoSite, phosphoELM]; Ser575 [HPRD, KEA; PMID 11104762, 12714590]; Ser579 [HPRD; PMID 11104762, 9199504]; Ser593 [HPRD, PhosphoSite, phosphoELM]; Ser637 [HPRD, KEA, REACH, SIGNOR, Sparser; PMID 11104762, 9199504, 19857203]; Ser655 [HPRD, PhosphoSite]; Ser669 [HPRD, KEA; PMID 11104762, 8999860]; Ser687 [HPRD, PhosphoSite, phosphoELM]
10. MARCKS: Ser159 [HPRD, KEA, PhosphoSite, SIGNOR, phosphoELM; PMID 11930178, 18767875, 20068231, 8557118, 11162562, 16116087, 17081983, 91317794]; Ser163 [HPRD, KEA, PhosphoSite, RLIMS-P, SIGNOR, phosphoELM; PMID 11930178, 17287340, 18669648, 20068231, 8557118, 16116087, 17081983, 17114649, 91317794]; Ser170 [HPRD, KEA, PhosphoSite, SIGNOR, phosphoELM; PMID 17287340, 17322306, 18212344, 18578522, 18669648, 18707149, 18767875, 19413330, 19651622, 19664995, 20058876, 20068231, 20166139, 11930178, 17081983, 8557118, 91317794]
11. PGAM1: Ser23 [SIGNOR; PMID 12189148]; Ser118 [SIGNOR; PMID 12189148]
12. PGM1: Thr467 [SIGNOR; PMID 15378030]
13. PKN1: Thr64 [HPRD, KEA, SIGNOR; PMID 10467162, 8943281]; Thr70 [HPRD, KEA, PhosphoSite; PMID 10467162]; Ser372 [HPRD, KEA; PMID 10792047]; Ser374 [HPRD, KEA, SIGNOR; PMID 10467162, 15375078]; Ser378 [HPRD, KEA, PhosphoSite; PMID 10792047]; Ser379 [HPRD; PMID 10792047]; Ser380 [HPRD, KEA, PhosphoSite; PMID 10467162]; Ser386 [HPRD, KEA, PhosphoSite; PMID 10467162]; Thr531 [HPRD, KEA, SIGNOR; PMID 10467162, 8943281]; Thr537 [HPRD, KEA; PMID 10467162]; Ser576 [HPRD, KEA; PMID 10792047, 8943281]; Ser582 [HPRD, KEA, PhosphoSite; PMID 10792047]; Ser608 [HPRD, KEA; PMID 10792047, 8943281]; Ser614 [HPRD, KEA, PhosphoSite; PMID 10792047]; Thr774 [KEA, PhosphoSite; PMID 10753910]; Thr780 [HPRD, PhosphoSite, phosphoELM]
14. PPP1R14A: Thr38 [KEA, Reactome; PMID 12563012]
15. RAF1: Ser338 [SIGNOR; PMID 11733498]; Ser339 [SIGNOR; PMID 15849194]
16. SNAI1: Ser246 [SIGNOR; PMID 15833848]